MiRNAs involved in the regulation of autophagy-related signaling pathways
The emergence of noncoding RNAs as Heracles in autophagy. Jian Zhang, et al. Autophagy. 2017;13(6):1004-1024. PMC5486373, F1

Overview of the miRNAs involved in the regulation of autophagy-related signaling pathways. The interplay of autophagy with multiple upstream signaling pathways occurs through MTOR, which is a master regulator of autophagy that is involved in several regulatory pathways including PI3K-AKT-MTOR, Ca2+-AMPK-MTOR, TP53-MTOR and others. Except for the classic nutrient-sensing MTOR pathways, autophagy is implicated in various other signaling events, such as the mitochondrial pathway and transcription factor pathways.

Automatic matches of the figure's words to Homo sapiens gene names (unchecked): MIR19A, TIGAR, MIR144, MIR100, MIR204, CDKN1A, STK11, TP53, PTEN, MIR21, DRAM1, TRPM3, MIR182, MIR221, MIR212, HMGB1, TSC2, TSC1, CDKN1B, HMGB2, SIRT1, MIR141, CAMKK2, APRT, RHEB, CDK2, MIR22, RPS6KB2, MIR155, MTOR, DUSP4, DUSP5, RICTOR, RPTOR, MIR15A, MIR132, ULK1, FOXO3, UCP2, TFAP2A, MIR638, MIR214, FUNDC1, BNIP3L, STAT3, MIR137, TGFBR2, IGF1R
